A KEGG ortholog group

[Pathways]
Ribosome (map03010)
Coronavirus disease - COVID-19 (map05171)

[Diseases]
5q- syndrome (H01484)

[Functional classification]
KEGG Orthology (KO) > Brite Hierarchies > Protein families: genetic information processing > Ribosome
Ribosome > Ribosomal proteins > Eukaryotes > Small subunit
Ribosomal proteins [br01610.html] > Ribosomal proteins in prokaryotes and eukaryotes

Name of this ortholog: small subunit ribosomal protein S14e
KEGG ortholog K02955
Symbol: RP-S14e, RPS14

[Genes in model organisms]
Homo sapiens (human): RPS14
Mus musculus (house mouse): Rps14
Drosophila melanogaster (fruit fly): RpS14a, RpS14b
Caenorhabditis elegans (nematode): rps-14
Saccharomyces cerevisiae (budding yeast): RPS14A, RPS14B
Arabidopsis thaliana (thale cress): AT2G36160, AT3G11510, AT3G52580
Rattus norvegicus (rat): Rps14-ps7, 120101650, Rps14
Danio rerio (zebrafish): rps14
Schizosaccharomyces pombe (fission yeast): rps1401, rps1402
Oryza sativa japonica (Japanese rice): 4328392, 4329563, 4335791

[Cross-references]
COG: COG0100
GO: 0022627

[References]
Bernstein KA et al. The small-subunit processome is a ribosome assembly intermediate. Eukaryot Cell 3:1619-26 (2004) doi:10.1128/EC.3.6.1619-1626.2004
